# L-fucono-1,5-lactone lactonohydrolase
KEGG reaction R10689

[Equation]
L-Fucono-1,5-lactone + H2O <=> L-Fuconate

[Compounds]
* H2O (C00001, H2O)
* L-Fuconate (C01720, C6H12O6)
* L-Fucono-1,5-lactone (C18028, C6H10O5)

[Substrate-product pairs]
* L-Fuconate / L-Fucono-1,5-lactone (RC00537)

[Pathways]
* Fructose and mannose metabolism (map00051)
* Metabolic pathways (map01100)
* Microbial metabolism in diverse environments (map01120)

[Enzymes]
* L-fucono-1,5-lactonase (EC 3.1.1.120)
* (EC 3.1.1.-)

[Orthologs]
* L-fucono-1,5-lactonase (K07046)

[Comment]
* L-fuconolactonase

[Cross-references]
* RHEA: 75222
